Reaction: CMP (MNXM1103302) + alpha-Kdo-(2->8)-alpha-Kdo-(2->4)-alpha-Kdo-(2->6)-lipid IVA (E. coli) (MNXM4884) = CMP-3-deoxy-beta-D-manno-octulosonate (MNXM1364525) + Di[3-deoxy-D-manno-octulosonyl]-lipid IV(A) (MNXM740599)
Not balanced or not checked.
Compounds:
- CMP (MNXM1103302; chebi:60377), C9H12N3O8P, charge -2, SMILES NC1=NC(=O)N([C@@H]2O[C@H](COP(=O)([O-])[O-])[C@@H](O)[C@H]2O)C=C1
- alpha-Kdo-(2->8)-alpha-Kdo-(2->4)-alpha-Kdo-(2->6)-lipid IVA (E. coli) (MNXM4884; chebi:86234), C92H159N2O44P2, charge -7, SMILES CCCCCCCCCCC[C@@H](O)CC(=O)N[C@H]1[C@H](OC[C@H]2O[C@H](OP(=O)([O-])[O-])[C@H](NC(=O)C[C@H](O)CCCCCCCCCCC)[C@@H](OC(=O)C[C@H](O)CCCCCCCCCCC)[C@@H]2O)O[C@H](CO[C@]2(C(=O)[O-])C[C@@H](O[C@]3(C(=O)[O-])C[C@@H](O)[C@@H](O)[C@@H]([C@H](O)CO[C@]4(C(=O)[O-])C[C@@H](O)[C@@H](O)[C@@H]([C@H](O)CO)O4)O3)[C@@H](O)[C@@H]([C@H](O)CO)O2)[C@@H](OP(=O)([O-])[O-])[C@@H]1OC(=O)C[C@H](O)CCCCCCCCCCC
- CMP-3-deoxy-beta-D-manno-octulosonate (MNXM1364525; chebi:85987), C17H24N3O15P, charge -2, SMILES NC1=NC(=O)N([C@@H]2O[C@H](COP(=O)([O-])O[C@@]3(C(=O)[O-])C[C@@H](O)[C@@H](O)[C@@H]([C@H](O)CO)O3)[C@@H](O)[C@H]2O)C=C1
- Di[3-deoxy-D-manno-octulosonyl]-lipid IV(A) (MNXM740599; keggG:G11160)

The same reaction in each source database:
- KEGG: Di[3-deoxy-D-manno-octulosonyl]-lipid IV(A) + CMP-3-deoxy-D-manno-octulosonate <=> alpha-Kdo-(2->8)-alpha-Kdo-(2->4)-alpha-Kdo-(2->6)-lipid IVA + CMP

Names: (Kdo)2-lipid IVA (2-8) 3-deoxy-D-manno-octulosonic acid transferase
EC numbers: 2.4.99.14 ((Kdo)2-lipid IVA (2-8) 3-deoxy-D-manno-octulosonic acid transferase)
Source identifiers: KEGG R09764
MetaNetX MNXR150621
